CLN6: innate immunity interactions
Curated in InnateDB. Organism: Homo sapiens.

RNF2 interacts with CLN6 (physical association). coimmunoprecipitation, epithelial cell, prostate gland, PMID 24457600; affinity chromatography technology, PMID 24457600